# Phenindamine H1 Antihistamine Smooth Muscle Relaxation Action Pathway (SMP0174906, PW176592)

Organism: Homo sapiens
Category: Metabolite Pathway / Drug Action

## Summary
Phenindamine is an H1-antihistamine. H1-antihistamines interfere with the agonist action of histamine at the H1 receptor and are administered to attenuate inflammatory process in order to treat conditions such as allergic rhinitis, allergic conjunctivitis, and urticaria. H1-antihistamines act on H1 receptors in T-cells to inhibit the immune response, in blood vessels to constrict dilated blood vessels, and in smooth muscles of lungs and intestines to relax those muscles. H1-antihistamines interfere with the agonist action of histamine at the H1 receptor and are administered to attenuate inflammatory process in order to treat conditions such as allergic rhinitis, allergic conjunctivitis, and urticaria. H1-antihistamines act on H1 receptors in T-cells to inhibit the immune response, in blood vessels to constrict dilated blood vessels, and in smooth muscles of lungs and intestines to relax those muscles. Allergies causes blood vessel dilation which causes swelling (edema) and fluid leakage. Phenindamine also inhibits the H1 histamine receptor on bronchiole smooth muscle myocytes. This normally activates the Gq signalling cascade which activates phospholipase C which catalyzes the production of Inositol 1,4,5-trisphosphate (IP3) and Diacylglycerol (DAG). Because of the inhibition, IP3 doesn't activate the release of calcium from the sarcoplasmic reticulum, and DAG doesn't activate the release of calcium into the cytosol of the endothelial cell. This causes a low concentration of calcium in the cytosol, and it, therefore, cannot bind to calmodulin.Calcium bound calmodulin is required for the activation of myosin light chain kinase. This prevents the phosphorylation of myosin light chain 3, causing an accumulation of myosin light chain 3. This causes muscle relaxation, opening up the bronchioles in the lungs, making breathing easier.

## Proteins
Protein kinase C alpha type (PRKCA, P17252); Myosin light chain kinase, smooth muscle (MYLK, Q15746); Histamine H1 receptor (HRH1, P35367); Voltage-dependent P/Q-type calcium channel subunit alpha-1A (CACNA1A, O00555); Voltage-dependent L-type calcium channel subunit beta-1 (CACNB1, Q02641); Voltage-dependent calcium channel subunit alpha-2/delta-2 (CACNA2D2, Q9NY47); Inositol 1,4,5-trisphosphate receptor type 1 (ITPR1, Q14643); Myosin light chain 3 (MYL3, P08590); Calmodulin-1 (CALM1, P0DP23); Phospholipase; Calmodulin; Kinase

## Genes in the diagram
GNAQ, PLCB1, PPP1CB

## Compounds and other labels in the diagram
Calcium; diacylglycerol; Histamine; Inhibition; Inositol 1,4,5-trisphosphate; Magnesium; Manganese; Phenindamine; Phosphatidylinositol 4,5-bisphosphate; Protein

## References
PMID 29126136, PMID 17139284, PMID 17016423, PMID 26499181, PMID 6387510, PMID 6385987, PMID 7925473, PMID 12508121, PMID 3417683, PMID 3357795, PMID 2789520, PMID 11118617, PMID 10760467, PMID 9628581, PMID 10198165